Apelin/angiotensin/bradykinin
Organism: Homo sapiens
Source: HPMR, subsubclass

Members (10):
- AGTR1, AGTR2, APLNR, BDKRB1, BDKRB2, GPR142, GPR25, MAS1, RXFP3, RXFP4